Organism: Pyrobaculum neutrophilum (strain DSM 2338 / JCM 9278 / NBRC 100436 / V24Sta) (Thermoproteus neutrophilus)

Sub-pathway: L-valine from pyruvate
Step 2 of 4: Ketol-acid reductoisomerase (NADP(+)), gene ilvC (Tneu_1541), UniProt B1Y9N6, EC 1.1.1.86
  (2R)-2,3-dihydroxy-3-methylbutanoate + NADP(+) = (2S)-2-acetolactate + NADPH + H(+) [RHEA:22068]
  (2R,3R)-2,3-dihydroxy-3-methylpentanoate + NADP(+) = (S)-2-ethyl-2-hydroxy-3-oxobutanoate + NADPH + H(+) [RHEA:13493]
  Cofactors: Mg(2+)
  Evidence for the pathway: by sequence model
Step 3 of 4: Dihydroxy-acid dehydratase, gene ilvD (Tneu_1925), UniProt B1YBN8, EC 4.2.1.9
  (2R)-2,3-dihydroxy-3-methylbutanoate => 3-methyl-2-oxobutanoate + H2O [RHEA:24809]
  (2R,3R)-2,3-dihydroxy-3-methylpentanoate => (S)-3-methyl-2-oxopentanoate + H2O [RHEA:27694]
  Cofactors: [2Fe-2S] cluster, Mg(2+)
  Evidence for the pathway: by sequence model

Pathway: L-valine biosynthesis (amino-acid biosynthesis) in Pyrobaculum neutrophilum (strain DSM 2338 / JCM 9278 / NBRC 100436 / V24Sta) (Thermoproteus neutrophilus).
